iECO103_1326: Intracellular demand
Organism: Escherichia coli O103:H2 str. 12009
7 reactions.

Boundary reactions, cytosol, leaves the system: P-Cresol; 5'-deoxyribose; Aminoacetaldehyde; S-Adenosyl-4-methylthio-2-oxobutanoate; (2R,4S)-2-methyl-2,3,3,4-tetrahydroxytetrahydrofuran; Oxamate.

Boundary reactions, periplasm, leaves the system: 2 3 2'3' Tetrakis beta hydroxymyristoyl D glucosaminyl 1 6 beta D glucosamine 1 4' bisphosphate.